Reaction: Reduced ferredoxin + Biliverdin <-> Oxidized ferredoxin + 15,16-Dihydrobiliverdin (SABIO-RK)